Source: MetaCyc pathway diagram

Processes:
1. DMAPP + IPP <=> geranyl diphosphate + diphosphate
   catalysed by: IdsA (needs or is activated by Mn2+, Mg2+); geranyl diphosphate synthase / myrcene synthase; geranyl diphosphate synthase; IspA (needs or is activated by Mg2+) (inhibited by iodoacetamide); geranylpyrophosphate synthase [chloroplast]; farnesyl pyrophosphate synthase; GPPS (geranyl pyrophosphate synthase, small subunit, geranyl pyrophosphate synthase, large subunit) (inhibited by alendronate, pamidronate, zoledronate, minodronate, herbicide 14A, risedronate); Erg20; stellata-2,6,19-triene synthase; farnesyl diphosphate synthase; geranyl diphosphate synthase (GPPS.LSU, GPPS.SSU); E-farnesyl diphosphate synthase; ω,E,E-farnesyl diphosphate synthase / dimethylallyltranstransferase; geranylgeranyl diphosphate synthase
2. H2O + geranyl diphosphate => diphosphate + (3R)-linalool
   catalysed by: R-linalool synthase; (R)-linalool synthase; linalool synthase; terpene synthase 1

This is the pathway linalool biosynthesis I

Identifier: PWY-7182
